MNXR178781: TRANS-RXNAVI-26433.ce.brachyexp.CPD0-1049_CPD0-1049

Reaction: octyl beta-1,6-D-galactose-alpha-D-glucose (MNXM107371) [side 1] = octyl beta-1,6-D-galactose-alpha-D-glucose (MNXM107371) [side 2]
Mass and charge balanced. Transport between compartments.
Compounds:
- octyl beta-1,6-D-galactose-alpha-D-glucose (MNXM107371; chebi:71631), C20H38O11, charge 0, SMILES CCCCCCCCO[C@H]1O[C@H](CO[C@@H]2O[C@@H]([C@H](O)CO)[C@H](O)[C@H]2O)[C@@H](O)[C@H](O)[C@H]1O

The same reaction in each source database:
- ModelSEED rxn29449 (TRANS-RXNAVI-26433.ce.brachyexp.CPD0-1049_CPD0-1049): Galf-beta-1,6-Glcp-alpha-octyl [outside] = Galf-beta-1,6-Glcp-alpha-octyl [inside]
